MEG3 lncRNA: a key regulator of tumor suppression across multiple cancer pathways
Deciphering the mysteries of MEG3 LncRNA and its implications in genitourinary cancers. Reem A. Assal, et al. Front Oncol. 2025;15(NA). PMC12000830, F3

MEG3 lncRNA: a key regulator of tumor suppression across multiple cancer pathways. The diagram illustrates the role of MEG3 in various cancers as a prognostic biomarker, therapeutic target, and enhancer of cis-platin sensitivity. In renal cell carcinoma, MEG3 inhibits the PI3K/AKT signaling pathway, reducing tumor growth and promoting apoptosis. In ovarian cancer, it blocks angiogenesis and metastasis through specific miRNA pathways. MEG3 also induces apoptosis in bladder cancer and inhibits metastasis by downregulating oncogenes. In cervical cancer, MEG3 promotes apoptosis by inhibiting miR-21-5p and STAT3. It reduces cell growth in testicular cancer by regulating miR-1297. In endometrial cancer, MEG3 inhibits tumor growth by suppressing the Notch and PI3K/mTOR pathways, while in prostate cancer, it prevents metastasis through H3K27 trimethylation

Automatic matches of the figure's words to Homo sapiens gene names (unchecked): MEG3, RASA1, BAX, MMP9, MMP2, MTOR, STAT3
